Text mining of the figure suggests these Homo sapiens genes: RPE, PEPC, ASPM, ADM, PC, GLDC, RP1

Caption: Fluxes of glycolysis, pentose phosphate, and TCA cycle pathways in hMφ treated with DETA‐NO and CK. Upregulated and downregulated reactions are indicated for Glycolysis, Pentose phosphate, and TCA cycle pathways. Reaction colors correspond to the average flux values obtained from the sampling procedure (units: 1884 pmol/(h·cell)). The thickness and color of the arrows are based on the flux values. Fluxes with values higher than 1.5 are assigned the maximum scale color. In the diagrams, the arrow indicates the direction of the flux. Glycolysis: HEX1: hexokinase 1; PGI: glucose‐6‐phosphate isomerase; PFK: phosphofructokinase; FBA: fructose‐1,6‐bisphosphate aldolase; TPI: triosephosphate isomerase; GAPD: glyceraldehyde 3‐phosphate dehydrogenase; PGK: phosphoglycerate kinase; PGM: phosphoglycerate mutase; ENO: enolase; PYRt2m: mitochondrial pyruvate carrier; PDH: pyruvate dehydrogenase; LDH_L: L‐lactate dehydrogenase; glc: glucose; g6p: glucose‐6‐phosphate; f6p: fructose‐6‐phosphate; fdp: fructose 1,6‐bisphosphate; dhap: dihydroxyacetone phosphate; g3p: glyceraldehyde‐3‐phosphate; 13dpg: 1,3‐bisphosphoglycerate; 3pg: 3‐phosphoglycerate; 2pg: 2‐phosphoglycerate; pep: phosphoenolpyruvate; pyr: pyruvate; lac_L: L‐lactate; accoa: acetyl‐coenzyme A; atp: adenosine triphosphate; adp: adenosine diphosphate; h: proton; nadh: nicotinamide adenine dinucleotide; nadph: nicotinamide adenine dinucleotide phosphate; pi: inorganic phosphate; coa: coenzyme‐A; _c: cytosolic; _m: mitochondrial. Pentose phosphate pathway (PPP): G6PDH2r: glucose‐6‐phosphate dehydrogenase; PGL: 6‐phosphogluconolactonase; GND: 6‐phosphogluconate dehydrogenase; RPE: ribulose‐phosphate 3‐epimerase; RPI: ribose‐5‐phosphate isomerase; PPM: phosphopentomutase; TKT1: transketolase; TALA: transaldolase; glc: glucose; g6p: glucose‐6‐phosphate; f6p: fructose‐6‐phosphate; 6pgl: 6‐phosphogluconate; ru5p: ribulose‐5‐phosphate; r5p: ribose‐5‐phosphate; r1p: ribose‐1‐phosphate; xu5p: xilulose‐5‐phosphate; s7p: sedoheptulose‐7‐phosphate; e4p: erythrose‐4‐phosphate; g3p: glyceraldehyde‐3‐phosphate; h: proton; nadh: nicotinamide adenine dinucleotide; nadph: nicotinamide adenine dinucleotide; _c: cytosolic. TCA: CS: citrate synthase; r0317 and r0426: aconitase 1 or 2; MAR13087: aconitate descarboxylase; ICDH: isocitrate dehydrogenase; AKGD: α‐ketoglutarate dehydrogenase; SUCOAS1: succinate synthase; DIC: dicarboxylate carrier; SUCD1: succinate dehydrogenase; FUM: fumarase; MDH: malate dehydrogenase; accoa: acetyl‐coenzyme A; coa: coenzyme A; cit: citrate; HC00342: cis‐aconitate; itacon: itaconate; icit: isocitrate; akg: α‐ketoglutarate; succoa: succinyl‐coenzyme A; succ: succinate; so3: sulfite; gtp: guanosine trisphosphate; gdp: guanosine diphosphate; pi: phosphate inorganic; fum: fumarate; mal: malate; oaa: oxaloacetate; h: proton; nadh: nicotinamide adenine dinucleotide; fadh2: flavin adenine dinucleotide; _c: cytosolic; _m: mitochondrial
Paper: Immunometabolic Effect of Nitric Oxide on Human Macrophages Challenged With the SARS‐CoV2‐Induced Cytokine Storm. A Fluxomic Approach. Sergio Sánchez‐García, et al. Adv Healthc Mater. 2024 Nov 06;14(1). PMC11694080, F7
Pathway figure: Fluxes of glycolysis, pentose phosphate, and TCA cycle pathways in hMφ treated with DETA‐NO and CK
